MNXR187659: reaction in the MetaNetX namespace

Reaction: 2 H(+) (MNXM1) + 2 Reduced-ferredoxins (MNXM681091) + O2 (MNXM735438) + 1-18:2-2-18:3-digalactosyldiacylglycerol (MNXM9565) = 2 Oxidized-ferredoxins (MNXM588581) + 1-18:3-2-18:3-digalactosyldiacylglycerol (MNXM9573) + 2 H2O (WATER)
Mass and charge balanced.
Compounds:
- H(+) (MNXM1; mnx:PROTON), H, charge 1, SMILES [H+]
- Reduced-ferredoxins (MNXM681091; seedM:cpd28082), Fe2S2*8, charge 5, SMILES [*][*][Fe+2]1([*][*])S[Fe+3]([*][*])([*][*])S1
- O2 (MNXM735438; chebi:15379), O2, charge 0, SMILES O=O
- 1-18:2-2-18:3-digalactosyldiacylglycerol (MNXM9565; metacycM:CPD-8083), C51H86O15, charge 0, SMILES CC/C=C\C/C=C\C/C=C\CCCCCCCC(=O)O[C@H](COC(=O)CCCCCCC/C=C\C/C=C\CCCCC)CO[C@@H]1O[C@H](CO[C@@H]2O[C@H](CO)[C@H](O)[C@H](O)[C@H]2O)[C@H](O)[C@H](O)[C@H]1O
- Oxidized-ferredoxins (MNXM588581; seedM:cpd27757), Fe2S2*8, charge 6, SMILES [*][*][Fe+3]1([*][*])S[Fe+3]([*][*])([*][*])S1
- 1-18:3-2-18:3-digalactosyldiacylglycerol (MNXM9573; metacycM:CPD-8081), C51H84O15, charge 0, SMILES CC/C=C\C/C=C\C/C=C\CCCCCCCC(=O)OC[C@H](CO[C@@H]1O[C@H](CO[C@@H]2O[C@H](CO)[C@H](O)[C@H](O)[C@H]2O)[C@H](O)[C@H](O)[C@H]1O)OC(=O)CCCCCCC/C=C\C/C=C/C/C=C\CC
- H2O (WATER; mnx:WATER), H2O, charge 0, SMILES [H]O[H]

The same reaction in each source database:
- ModelSEED rxn47824: O2 + 2 H+ + 1-(9Z,12Z-octadecenoyl)-2-(9Z,12Z,15Z-octadecatrienoyl)-3-O-[alpha-D-galactosyl-(1->6)-O-beta-D-galactosyl]-sn-glycerol + 2 Reduced-ferredoxins = 2 H2O + 1,2-(9Z,12Z,15Z-octadecatrienoyl)-3-O-[alpha-D-galactosyl-(1->6)-O-beta-D-galactosyl]-sn-glycerol + 2 Oxidized-ferredoxins
